HdiR regulon
Streptococcus thermophilus LMD-9, CollecTF

Regulator gene: Q5M4N8

Repressed targets (7):
- STER_0543: site GTTAGTTTATAAACTAAC at NC_008532.1:490620-490637, Consensus search, DNA-array expression analysis, PMID 23204467
Operon STER_0076 to STER_0077
  - STER_0076: site GTTAGTTTATAAACAAAC at NC_008532.1:63310-63327, Consensus search, DNA-array expression analysis, PMID 23204467
  - STER_0077
- STER_1339: site GTTAGTTTATAAGCTAAC at NC_008532.1:1247296-1247313, Consensus search, DNA-array expression analysis, PMID 23204467
Operon STER_0918 to STER_0920
  - STER_0918: site GTAAGTTAATAAACTAAC at NC_008532.1:848146-848163, Consensus search, DNA-array expression analysis, PMID 23204467
  - STER_0919
  - STER_0920
